# Interferon-induced, double-stranded RNA-activated protein kinase (EIF2AK2, UniProt P19525)

Organism: Homo sapiens
EC: 2.7.11.1; 2.7.10.2

## Function
Following activation by double-stranded RNA in the presence of ATP, the kinase becomes autophosphorylated and can catalyze the phosphorylation of the translation initiation factor EIF2S1, which leads to an inhibition of the initiation of protein synthesis. Double-stranded RNA is generated during the course of a viral infection

## Regulation
Interferon-induced, double-stranded RNA-activated protein kinase activates (+) TNF receptor-associated factor 6